ectonucleotide pyrophosphatase/phosphodiesterase family member 1/3
KEGG ortholog K01513
Symbol: ENPP1_3, CD203
EC: 3.1.4.1, 3.6.1.9

Reactions catalysed
Dinucleotide + H2O <=> 2 Mononucleotide (R00056)
ATP + H2O <=> AMP + Diphosphate (R00087)
NAD+ + H2O <=> AMP + Nicotinamide D-ribonucleotide (R00103)
FAD + H2O <=> AMP + FMN (R00160)
UDP-glucose + H2O <=> UMP + D-Glucose 1-phosphate (R00287)
GTP + H2O <=> GMP + Diphosphate (R00426)
CTP + H2O <=> CMP + Diphosphate (R00515)
UTP + H2O <=> UMP + Diphosphate (R00662)
Deamino-NAD+ + H2O <=> AMP + Nicotinate D-ribonucleotide (R03004)
Dephospho-CoA + H2O <=> Pantetheine 4'-phosphate + AMP (R03036)
dTTP + H2O <=> dTMP + Diphosphate (R11323)

Pathways
Purine metabolism (map00230)
Pyrimidine metabolism (map00240)
Starch and sucrose metabolism (map00500)
Riboflavin metabolism (map00740)
Nicotinate and nicotinamide metabolism (map00760)
Pantothenate and CoA biosynthesis (map00770)
Metabolic pathways (map01100)
Biosynthesis of secondary metabolites (map01110)
Nucleotide metabolism (map01232)

Diseases
Hypophosphatemic rickets (H00214)
Type 2 diabetes mellitus (H00409)
Ossification of the posterior longitudinal ligament of spine (H00431)
Generalized arterial calcification of infancy (H01002)
Cole disease (H01394)
Genetic obesity (H02106)
Autosomal recessive hypophosphatemic rickets (H02139)

Functional classification
KEGG Orthology (KO) > Brite Hierarchies > Protein families: signaling and cellular processes > CD molecules
KEGG Orthology (KO) > Brite Hierarchies > Protein families: signaling and cellular processes > Glycosylphosphatidylinositol (GPI)-anchored proteins
Enzymes > 3. Hydrolases > 3.1  Acting on ester bonds > 3.1.4  Phosphoric-diester hydrolases > 3.1.4.1  phosphodiesterase I
Enzymes > 3. Hydrolases > 3.6  Acting on acid anhydrides > 3.6.1  In phosphorus-containing anhydrides > 3.6.1.9  nucleotide diphosphatase
CD molecules > Proteins
Glycosylphosphatidylinositol (GPI)-anchored proteins > Enzymes

Genes in model organisms
Homo sapiens (human): ENPP1, ENPP3
Mus musculus (house mouse): Enpp1, Enpp3
Arabidopsis thaliana (thale cress): AT4G29680
Rattus norvegicus (rat): Enpp3, Enpp1
Danio rerio (zebrafish): LOC100536156, enpp1
Oryza sativa japonica (Japanese rice): 4327327

Cross-references
GO: 0004528 0004551

References
Belli SI and Goding JW. Biochemical characterization of human PC-1, an enzyme possessing alkaline phosphodiesterase I and nucleotide pyrophosphatase activities. Eur J Biochem 226:433-43 (1994) PMID:8001561
Jin-Hua P et al. Molecular cloning and chromosomal localization of PD-Ibeta (PDNP3), a new member of the human phosphodiesterase I genes. Genomics 45:412-5 (1997) PMID:9344668
